Target: B0AT2
Class: transporter
Family: Neutral amino acid transporter subfamily
Genes: human SLC6A15; mouse Slc6a15; rat Slc6a15

Ligands:
Approved drug: loratadine (inhibitor, inhibition, selective; pIC50 5.4; human; PMID 25318072)

Rank order of potency: L-proline > L-alanine, L-valine, L-methionine, L-leucine > L-isoleucine, L-threonine, L-asparagine, L-serine, L-phenylalanine  > glycine (Human)